Pathway figure: Biogenesis and function of miRNA in cancer cells
Paper: Emerging roles of microRNAs in pancreatic cancer diagnosis, therapy and prognosis (Review). RAMADEVI SUBRAMANI, et al. Int J Oncol. 2015 Oct;47(4):1203-1210. PMC4583517, F1

Caption: Biogenesis and function of miRNA in cancer cells. Pre miRNAs are produced in the nucleus through canonical and mirton's pathway. Dicer processes pre miRNAs as they enter the cytoplasm via active exportin 5. miRNA-induced silencing complex (miRISC) is formed by integration of argonaute family proteins that act as guides and allow recognition of the complementary sequences in target mRNA. miRISC subsequently inhibits the translation of target mRNA or degrades the target mRNA. Various miRNAs can function as tumor suppressors or oncomiRs.
